Ankrah2021 - Genome scale metabolic model of Drosophila gut microbe Acetobacter pomorum (BioModels MODEL2002040003): Fatty Acid Elongation-Saturated
Organism: Acetobacter pomorum
39 reactions and 7 genes.

- Acetoacetyl-ACP + H+ + Nicotinamide adenine dinucleotide phosphate - reduced <=> (3R)-3-Hydroxyacyl-[acyl-carrier protein] + Nicotinamide adenine dinucleotide phosphate in the cytoplasm. 3-oxoacyl-[acyl-carrier-protein] reductase (n-C4:0) (EC 1.1.1.100), encoded by ApDm4_0489 or ApDm4_0182 or ApDm4_0642.
- (3R)-3-Hydroxyacyl-[acyl-carrier protein] => But-2-enoyl-[acyl-carrier protein] + H2O in the cytoplasm. 3-hydroxyacyl-[acyl-carrier-protein] dehydratase (n-C4:0) (EC 4.2.1.59), encoded by ApDm4_2660.
- But-2-enoyl-[acyl-carrier protein] + H+ + Nicotinamide adenine dinucleotide - reduced => Butyryl-ACP (n-C4:0ACP) + Nicotinamide adenine dinucleotide in the cytoplasm. Enoyl-[acyl-carrier-protein] reductase (NADH) (n-C4:0) (EC 1.3.1.9), encoded by ApDm4_0668.
- Butyryl-ACP (n-C4:0ACP) + H+ + Malonyl-[acyl-carrier protein] => 3-Oxohexanoyl-[acyl-carrier protein] + acyl carrier protein + CO2 in the cytoplasm. 3-oxoacyl-[acyl-carrier-protein] synthase (n-C6:0) (EC 2.3.1.179), encoded by ApDm4_0082 or ApDm4_0645.
- 3-Oxohexanoyl-[acyl-carrier protein] + H+ + Nicotinamide adenine dinucleotide phosphate - reduced <=> (R)-3-Hydroxyhexanoyl-[acyl-carrier protein] + Nicotinamide adenine dinucleotide phosphate in the cytoplasm. 3-oxoacyl-[acyl-carrier-protein] reductase (n-C6:0) (EC 1.1.1.100), encoded by ApDm4_0489 or ApDm4_0182 or ApDm4_0642.
- (R)-3-Hydroxyhexanoyl-[acyl-carrier protein] => H2O + trans-Hex-2-enoyl-[acyl-carrier protein] in the cytoplasm. 3-hydroxyacyl-[acyl-carrier-protein] dehydratase (n-C6:0) (EC 4.2.1.59), encoded by ApDm4_2660.
- H+ + Nicotinamide adenine dinucleotide - reduced + trans-Hex-2-enoyl-[acyl-carrier protein] => Hexanoyl-ACP (n-C6:0ACP) + Nicotinamide adenine dinucleotide in the cytoplasm. Enoyl-[acyl-carrier-protein] reductase (NADH) (n-C6:0) (EC 1.3.1.9), encoded by ApDm4_0668.
- H+ + Hexanoyl-ACP (n-C6:0ACP) + Malonyl-[acyl-carrier protein] => 3-Oxooctanoyl-[acyl-carrier protein] + acyl carrier protein + CO2 in the cytoplasm. 3-oxoacyl-[acyl-carrier-protein] synthase (n-C8:0) (EC 2.3.1.179), encoded by ApDm4_0645 or ApDm4_0082.
- 3-Oxooctanoyl-[acyl-carrier protein] + H+ + Nicotinamide adenine dinucleotide phosphate - reduced <=> (R)-3-Hydroxyoctanoyl-[acyl-carrier protein] + Nicotinamide adenine dinucleotide phosphate in the cytoplasm. 3-oxoacyl-[acyl-carrier-protein] reductase (n-C8:0) (EC 1.1.1.100), encoded by ApDm4_0642 or ApDm4_0182 or ApDm4_0489.
- (R)-3-Hydroxyoctanoyl-[acyl-carrier protein] => H2O + trans-Oct-2-enoyl-[acyl-carrier protein] in the cytoplasm. 3-hydroxyacyl-[acyl-carrier-protein] dehydratase (n-C8:0) (EC 4.2.1.59), encoded by ApDm4_2660.
- H+ + Nicotinamide adenine dinucleotide - reduced + trans-Oct-2-enoyl-[acyl-carrier protein] => Nicotinamide adenine dinucleotide + Octanoyl-ACP (n-C8:0ACP) in the cytoplasm. Enoyl-[acyl-carrier-protein] reductase (NADH) (n-C8:0) (EC 1.3.1.9), encoded by ApDm4_0668.
- H+ + Malonyl-[acyl-carrier protein] + Octanoyl-ACP (n-C8:0ACP) => 3-Oxodecanoyl-[acyl-carrier protein] + acyl carrier protein + CO2 in the cytoplasm. 3-oxoacyl-[acyl-carrier-protein] synthase (n-C10:0) (EC 2.3.1.179), encoded by ApDm4_0645 or ApDm4_0082.
- 3-Oxodecanoyl-[acyl-carrier protein] + H+ + Nicotinamide adenine dinucleotide phosphate - reduced <=> (R)-3-Hydroxydecanoyl-[acyl-carrier protein] + Nicotinamide adenine dinucleotide phosphate in the cytoplasm. 3-oxoacyl-[acyl-carrier-protein] reductase (n-C10:0) (EC 1.1.1.100), encoded by ApDm4_0489 or ApDm4_0642 or ApDm4_0182.
- (R)-3-Hydroxydecanoyl-[acyl-carrier protein] => H2O + trans-Dec-2-enoyl-[acyl-carrier protein] in the cytoplasm. 3-hydroxyacyl-[acyl-carrier-protein] dehydratase (n-C10:0) (EC 4.2.1.59), encoded by ApDm4_2660.
- H+ + Nicotinamide adenine dinucleotide - reduced + trans-Dec-2-enoyl-[acyl-carrier protein] => Decanoyl-ACP (n-C10:0ACP) + Nicotinamide adenine dinucleotide in the cytoplasm. Enoyl-[acyl-carrier-protein] reductase (NADH) (n-C10:0) (EC 1.3.1.9), encoded by ApDm4_0668.
- Decanoyl-ACP (n-C10:0ACP) + H+ + Malonyl-[acyl-carrier protein] => 3-Oxododecanoyl-[acyl-carrier protein] + acyl carrier protein + CO2 in the cytoplasm. 3-oxoacyl-[acyl-carrier-protein] synthase (n-C12:0) (EC 2.3.1.179), encoded by ApDm4_0645 or ApDm4_0082.
- 3-Oxododecanoyl-[acyl-carrier protein] + H+ + Nicotinamide adenine dinucleotide phosphate - reduced <=> (R)-3-Hydroxydodecanoyl-[acyl-carrier protein] + Nicotinamide adenine dinucleotide phosphate in the cytoplasm. 3-oxoacyl-[acyl-carrier-protein] reductase (n-C12:0) (EC 1.1.1.100), encoded by ApDm4_0182 or ApDm4_0642 or ApDm4_0489.
- (R)-3-Hydroxydodecanoyl-[acyl-carrier protein] => H2O + trans-Dodec-2-enoyl-[acyl-carrier protein] in the cytoplasm. 3-hydroxyacyl-[acyl-carrier-protein] dehydratase (n-C12:0) (EC 4.2.1.59), encoded by ApDm4_2660.
- H+ + Nicotinamide adenine dinucleotide - reduced + trans-Dodec-2-enoyl-[acyl-carrier protein] => Dodecanoyl-ACP (n-C12:0ACP) + Nicotinamide adenine dinucleotide in the cytoplasm. Enoyl-[acyl-carrier-protein] reductase (NADH) (n-C12:0) (EC 1.3.1.9), encoded by ApDm4_0668.
- Dodecanoyl-ACP (n-C12:0ACP) + H+ + Malonyl-[acyl-carrier protein] => 3-Oxotetradecanoyl-[acyl-carrier protein] + acyl carrier protein + CO2 in the cytoplasm. 3-oxoacyl-[acyl-carrier-protein] synthase (n-C14:0) (EC 2.3.1.179), encoded by ApDm4_0645 or ApDm4_0082.
- 3-Oxotetradecanoyl-[acyl-carrier protein] + H+ + Nicotinamide adenine dinucleotide phosphate - reduced <=> (R)-3-Hydroxytetradecanoyl-[acyl-carrier protein] + Nicotinamide adenine dinucleotide phosphate in the cytoplasm. 3-oxoacyl-[acyl-carrier-protein] reductase (n-C14:0) (EC 1.1.1.100), encoded by ApDm4_0489 or ApDm4_0642 or ApDm4_0182.
- (R)-3-Hydroxytetradecanoyl-[acyl-carrier protein] => H2O + trans-Tetradec-2-enoyl-[acyl-carrier protein] in the cytoplasm. 3-hydroxyacyl-[acyl-carrier-protein] dehydratase (n-C14:0) (EC 4.2.1.59), encoded by ApDm4_2660.
- H+ + Nicotinamide adenine dinucleotide - reduced + trans-Tetradec-2-enoyl-[acyl-carrier protein] => Myristoyl-ACP (n-C14:0ACP) + Nicotinamide adenine dinucleotide in the cytoplasm. Enoyl-[acyl-carrier-protein] reductase (NADH) (n-C14:0) (EC 1.3.1.9), encoded by ApDm4_0668.
- H+ + Malonyl-[acyl-carrier protein] + Myristoyl-ACP (n-C14:0ACP) => 3-Oxohexadecanoyl-[acyl-carrier protein] + acyl carrier protein + CO2 in the cytoplasm. 3-oxoacyl-[acyl-carrier-protein] synthase (n-C16:0) (EC 2.3.1.179), encoded by ApDm4_0082 or ApDm4_0645.
- 3-Oxohexadecanoyl-[acyl-carrier protein] + H+ + Nicotinamide adenine dinucleotide phosphate - reduced <=> R-3-hydroxypalmitoyl-[acyl-carrier protein] + Nicotinamide adenine dinucleotide phosphate in the cytoplasm. 3-oxoacyl-[acyl-carrier-protein] reductase (n-C16:0) (EC 1.1.1.100), encoded by ApDm4_0182 or ApDm4_0642 or ApDm4_0489.
- R-3-hydroxypalmitoyl-[acyl-carrier protein] => H2O + trans-Hexadec-2-enoyl-[acyl-carrier protein] in the cytoplasm. 3-hydroxyacyl-[acyl-carrier-protein] dehydratase (n-C16:0) (EC 4.2.1.59), encoded by ApDm4_2660.
- H+ + Nicotinamide adenine dinucleotide - reduced + trans-Hexadec-2-enoyl-[acyl-carrier protein] => Nicotinamide adenine dinucleotide + Palmitoyl-ACP (n-C16:0ACP) in the cytoplasm. Enoyl-[acyl-carrier-protein] reductase (NADH) (n-C16:0) (EC 1.3.1.9), encoded by ApDm4_0668.
- H+ + Malonyl-[acyl-carrier protein] + Palmitoyl-ACP (n-C16:0ACP) => 3-Oxooctadecanoyl-[acyl-carrier protein] + acyl carrier protein + CO2 in the cytoplasm. 3-oxoacyl-[acyl-carrier-protein] synthase (n-C18:0) (EC 2.3.1.179), encoded by ApDm4_0645 or ApDm4_0082.
- 3-Oxooctadecanoyl-[acyl-carrier protein] + H+ + Nicotinamide adenine dinucleotide phosphate - reduced <=> (R)-3-Hydroxyoctadecanoyl-[acyl-carrier protein] + Nicotinamide adenine dinucleotide phosphate in the cytoplasm. 3-oxoacyl-[acyl-carrier-protein] reductase (n-C18:0) (EC 1.1.1.100), encoded by ApDm4_0489 or ApDm4_0182 or ApDm4_0642.
- (R)-3-Hydroxyoctadecanoyl-[acyl-carrier protein] => H2O + trans-octadec-2-enoyl-[acyl-carrier protein] in the cytoplasm. 3-hydroxyacyl-[acyl-carrier-protein] dehydratase (n-C18:0) (EC 4.2.1.59), encoded by ApDm4_2660.
- H+ + Nicotinamide adenine dinucleotide - reduced + trans-octadec-2-enoyl-[acyl-carrier protein] => Nicotinamide adenine dinucleotide + Octadecanoyl-ACP (n-C18:0ACP) in the cytoplasm. Enoyl-[acyl-carrier-protein] reductase (NADH) (n-C18:0) (EC 1.3.1.9), encoded by ApDm4_0668.
- H+ + Nicotinamide adenine dinucleotide phosphate - reduced + trans-octadec-2-enoyl-[acyl-carrier protein] => Nicotinamide adenine dinucleotide phosphate + Octadecanoyl-ACP (n-C18:0ACP) in the cytoplasm. Enoyl-[acyl-carrier-protein] reductase (NADPH) (n-C18:0) (EC 1.3.1.10), encoded by ApDm4_0668.
- H+ + Nicotinamide adenine dinucleotide phosphate - reduced + trans-Hexadec-2-enoyl-[acyl-carrier protein] => Nicotinamide adenine dinucleotide phosphate + Palmitoyl-ACP (n-C16:0ACP) in the cytoplasm. Enoyl-[acyl-carrier-protein] reductase (NADPH) (n-C16:0) (EC 1.3.1.10), encoded by ApDm4_0668.
- H+ + Nicotinamide adenine dinucleotide phosphate - reduced + trans-Tetradec-2-enoyl-[acyl-carrier protein] => Myristoyl-ACP (n-C14:0ACP) + Nicotinamide adenine dinucleotide phosphate in the cytoplasm. Enoyl-[acyl-carrier-protein] reductase (NADPH) (n-C14:0) (EC 1.3.1.10), encoded by ApDm4_0668.
- H+ + Nicotinamide adenine dinucleotide phosphate - reduced + trans-Dodec-2-enoyl-[acyl-carrier protein] => Dodecanoyl-ACP (n-C12:0ACP) + Nicotinamide adenine dinucleotide phosphate in the cytoplasm. Enoyl-[acyl-carrier-protein] reductase (NADPH) (n-C12:0) (EC 1.3.1.10), encoded by ApDm4_0668.
- H+ + Nicotinamide adenine dinucleotide phosphate - reduced + trans-Dec-2-enoyl-[acyl-carrier protein] => Decanoyl-ACP (n-C10:0ACP) + Nicotinamide adenine dinucleotide phosphate in the cytoplasm. Enoyl-[acyl-carrier-protein] reductase (NADPH) (n-C10:0) (EC 1.3.1.10), encoded by ApDm4_0668.
- H+ + Nicotinamide adenine dinucleotide phosphate - reduced + trans-Oct-2-enoyl-[acyl-carrier protein] => Nicotinamide adenine dinucleotide phosphate + Octanoyl-ACP (n-C8:0ACP) in the cytoplasm. Enoyl-[acyl-carrier-protein] reductase (NADPH) (n-C8:0) (EC 1.3.1.10), encoded by ApDm4_0668.
- H+ + Nicotinamide adenine dinucleotide phosphate - reduced + trans-Hex-2-enoyl-[acyl-carrier protein] => Hexanoyl-ACP (n-C6:0ACP) + Nicotinamide adenine dinucleotide phosphate in the cytoplasm. Enoyl-[acyl-carrier-protein] reductase (NADPH) (n-C6:0) (EC 1.3.1.10), encoded by ApDm4_0668.
- But-2-enoyl-[acyl-carrier protein] + H+ + Nicotinamide adenine dinucleotide phosphate - reduced => Butyryl-ACP (n-C4:0ACP) + Nicotinamide adenine dinucleotide phosphate in the cytoplasm. Enoyl-[acyl-carrier-protein] reductase (NADPH) (n-C4:0) (EC 1.3.1.10), encoded by ApDm4_0668.